STOML2: pathway-derived functional interactions
Reactome functional interaction network. Organism: Homo sapiens.

- STOML2 acts on [catalysis] SMDT1.
- STOML2 inhibits (-) [inhibition] DELE1, OMA1.
- STOML2 is functionally linked, without direction, to [same complex] PARL, PHB2, YME1L1.